Snf1 protein kinase complex variant SIP2
Organism: Saccharomyces cerevisiae S288C
Complex Portal accession: CPX-2800
Also called: Snf1 serine/threonine protein kinase complex; AMPK; AMP-activated protein kinase complex
Assembly: Heterotrimer

Energy sensor protein kinase complex, activated by glucose depletion. Regulates cellular energy metabolism by activating energy-producing pathways and inhibiting energy-consuming processes via derepression of glucose-repressed genes. Required for the diauxic shift, in which genes required for mitochondrial oxidative metabolism (normally repressed by glucose) are switched on; growth then resumes at a lower rate. Role in filamentous invasive growth, on glucose depletion, in haploid cells. The activity of this complex is modulated by reversible phosphorylation of SNF1 Thr-210 which increases in response to glucose starvation and correlates with large increases in cellular ADP-to-ATP and AMP-to-ATP ratios. Binding of ADP, but not AMP, to the complex protects against dephosphorylation of Thr-210, suggesting that ADP, rather than AMP, may be the critical activating signal. When glucose levels are high, the complex is cytoplasmic. Upon glucose depletion, SIP2-containing SNF1 remain in the cytosol.

Properties: A central component of the heterotrimer interface is an eight-stranded, mostly antiparallel beta-sheet, formed with four strands from SNF1 (residues 531-586), three strands from SIP2 (residues 375-412) and one strand from SNF4 (residues 38-45). SNF4 binds two molecules of adenine nucleotide and NADH. SIP2 binds carbohydrates.

Gene Ontology: NADH binding (GO:0070404); nucleotide-activated protein kinase complex (GO:0031588); filamentous growth (GO:0030447); protein serine/threonine kinase activity (GO:0004674); ATP binding (GO:0005524); ADP binding (GO:0043531); regulation of cellular response to glucose starvation (GO:1904547)

Components:
- SNF1 (Carbon catabolite-derepressing protein kinase, UniProt P06782), 1 copy
- SNF4 (5'-AMP-activated protein kinase subunit gamma, UniProt P12904), 1 copy
- SIP2 (SNF1 protein kinase subunit beta-2, UniProt P34164), 1 copy

EC: 2.7.11.1
PDB structures: 3t4n, 3tdh, 3te5, 2qlv
Evidence: physical interaction evidence used in manual assertion (ECO:0000353); intact:EBI-2618363
References: PMID 24483210